Equation: 3,4-dihydroxybenzoate + UDP-alpha-D-glucose = 1-O-(3,4-dihydroxy-benzoyl)-beta-D-glucose + UDP
Participants:
- 3,4-dihydroxybenzoate: CHEBI:36241; formula C7H5O4, charge -1; SMILES O=C([O-])c1ccc(O)c(O)c1
- UDP-alpha-D-glucose [UDP-α-D-glucose(2−)]: CHEBI:58885; formula C15H22N2O17P2, charge -2; SMILES O=c1ccn([C@@H]2O[C@H](COP(=O)([O-])OP(=O)([O-])O[C@H]3O[C@H](CO)[C@@H](O)[C@H](O)[C@H]3O)[C@@H](O)[C@H]2O)c(=O)[nH]1
- 1-O-(3,4-dihydroxy-benzoyl)-beta-D-glucose [1-(3,4-dihydroxybenzoyl)-β-D-glucopyranose]: CHEBI:136876; formula C13H16O9, charge 0; SMILES O=C(O[C@@H]1O[C@H](CO)[C@@H](O)[C@H](O)[C@H]1O)c1ccc(O)c(O)c1
- UDP [UDP(3−)]: CHEBI:58223; formula C9H11N2O12P2, charge -3; SMILES O=c1ccn([C@@H]2O[C@H](COP(=O)([O-])OP(=O)([O-])[O-])[C@@H](O)[C@H]2O)c(=O)[nH]1
Reaction SMILES (left to right): O=C([O-])C1=CC(O)=C(O)C=C1.O=C1C=CN([C@@H]2O[C@H](COP(=O)([O-])OP(=O)([O-])O[C@H]3O[C@H](CO)[C@@H](O)[C@H](O)[C@H]3O)[C@@H](O)[C@H]2O)C(=O)N1>>O=C(O[C@@H]1O[C@H](CO)[C@@H](O)[C@H](O)[C@H]1O)C1=CC=C(O)C(O)=C1.O=C1C=CN([C@@H]2O[C@H](COP(=O)([O-])OP(=O)([O-])[O-])[C@@H](O)[C@H]2O)C(=O)N1
Status: approved, chemically balanced.

Enzymes curated in Swiss-Prot (3 proteins, 2 organisms):
- Punica granatum (Pomegranate): UGT84A24 (A0A193AU77; experimental; PMID:27227328); UGT84A23 (A0A193AUF6; experimental; PMID:27227328)
- Quercus robur (English oak): UGT84A13 (V5LLZ9; experimental; PMID:24412325)

Literature: PMID:11641410, PMID:24412325

Enzyme classification: EC 2.4.1.136, gallate 1-beta-glucosyltransferase
Rhea entry RHEA:52844.
